cyanidin diglucoside biosynthesis (acyl-glucose dependent)

Organisms with evidence: Agapanthus africanus, Delphinium grandiflorum, Dianthus caryophyllus
Source: MetaCyc

Reactions in order:
1. cyanidin-3-O-β-D-glucoside + 1-O-feruloyl-β-D-glucose => cyanidin 3,7-di-O-β-D-glucoside + ferulate (EC 2.4.1.300; RXN-14446)
   enzyme: cyanidin 3-O-glucoside 7-O-glucosyltransferase (acyl-glucose dependent) [Agapanthus africanus], encoded by AA7GT (I7GSQ8)
   follows step 7, 4
2. cyanidin-3-O-β-D-glucoside + 1-O-4-hydroxybenzoyl-β-D-glucose => cyanidin 3,7-di-O-β-D-glucoside + 4-hydroxybenzoate (EC 2.4.1.300; RXN-14434)
   enzyme: cyanidin 3-O-glucoside 7-O-glucosyltransferase (acyl-glucose dependent) [Delphinium grandiflorum], encoded by AA7GT (E3W9M3)
   enzyme: cyanidin 3-O-glucoside 7-O-glucosyltransferase (acyl-glucose dependent) [Agapanthus africanus], encoded by AA7GT (I7GSQ8)
   follows step 7, 4
3. cyanidin-3-O-β-D-glucoside + 1-O-vanilloyl-β-D-glucose => cyanidin 3,7-di-O-β-D-glucoside + vanillate (EC 2.4.1.300; RXN-13969)
   enzyme: cyanidin 3-O-glucoside 7-O-glucosyltransferase (acyl-glucose dependent) [Agapanthus africanus], encoded by AA7GT (I7GSQ8)
   enzyme: cyanidin 3-O-glucoside 7-O-glucosyltransferase (acyl-glucose dependent) [Delphinium grandiflorum], encoded by AA7GT (E3W9M3)
   follows step 7, 4
4. cyanidin 3,7-di-O-β-D-glucoside + H2O => cyanidin-3-O-β-D-glucoside + D-glucopyranose + H+ (EC 3.2.1.-; RXN-14435)
   enzyme: cyanidin 3,7-diglucoside glucosidase [Delphinium grandiflorum], encoded by AA7GT (E3W9M3)
   follows step 1, 2
5. cyanidin-3-O-β-D-glucoside + 1-O-feruloyl-β-D-glucose => cyanidin 3,5-di-O-β-D-glucoside + ferulate (EC 2.4.1.299; RXN-14432)
   enzyme: cyanidin 3-O-glucoside 5-O-glucosyltransferase (acyl-glucose dependent) [Dianthus caryophyllus], encoded by AA5GT (E3W9M2)
   enzyme: cyanidin 3-O-glucoside 5-O-glucosyltransferase (acyl-glucose dependent), gene not recorded (protein anthocyanidin 3-O-glucoside 5-O-glucosyltransferase)
   follows step 7
6. cyanidin-3-O-β-D-glucoside + 1-O-sinapoyl-β-D-glucose => cyanidin 3,5-di-O-β-D-glucoside + sinapate (EC 2.4.1.299; RXN-13967)
   enzyme: cyanidin 3-O-glucoside 5-O-glucosyltransferase (acyl-glucose dependent) [Dianthus caryophyllus], encoded by AA5GT (E3W9M2)
   enzyme: cyanidin 3-O-glucoside 5-O-glucosyltransferase (acyl-glucose dependent), gene not recorded (protein anthocyanidin 3-O-glucoside 5-O-glucosyltransferase)
   follows step 7, 4
7. cyanidin 3,5-di-O-β-D-glucoside + H2O => cyanidin-3-O-β-D-glucoside + D-glucopyranose + H+ (EC 3.2.1.-; RXN-14436)
   enzyme: cyanidin 3,5-diglucoside glucosidase [Dianthus caryophyllus], encoded by AA5GT (E3W9M2)
   follows step 5, 8
8. cyanidin-3-O-β-D-glucoside + 1-O-vanilloyl-β-D-glucose => cyanidin 3,5-di-O-β-D-glucoside + vanillate (EC 2.4.1.299; RXN-13970)
   enzyme: cyanidin 3-O-glucoside 5-O-glucosyltransferase (acyl-glucose dependent) [Dianthus caryophyllus], encoded by AA5GT (E3W9M2)
   enzyme: cyanidin 3-O-glucoside 5-O-glucosyltransferase (acyl-glucose dependent), gene not recorded (protein anthocyanidin 3-O-glucoside 5-O-glucosyltransferase)
   follows step 4

Genes (2): AA7GT, AA5GT

Identifier: PWY-7256
Pathway class: Anthocyanin Biosynthesis
Linked pathways: cyanidin 3,7-di-O-β-D-glucoside -> cyanidin 3,7-diglucoside polyacylation biosynthesis
Expected taxonomic range: Magnoliopsida
Expected taxonomic range: Magnoliopsida
